Sirt5 (sirtuin 5)
Mus musculus, TRRUST v2

Content: regulatory links found by sentence-based text mining and checked by hand

Targets, direction not stated (1):
- Hmgcs2 (3-hydroxy-3-methylglutaryl-Coenzyme A synthase 2): PMID 24315375
